Target: RPL31
Organism: Homo sapiens
Identifier: P62899
Protein name: Large ribosomal subunit protein eL31

Regulation collected from pathway and interaction resources:
- Signalling regulators without a cited paper, each activates RPL31: EIF5B, EIF6 [Wang]
- AR (Androgen receptor) regulates transcription of RPL31 [HTRIdb; PMID 20610535]
- Binding partners, no direction known: APP [HINT, InnateDB; PMID 21244100, 21832049]; BRCA1 [InnateDB, Lit-BM-17; PMID 11746496]; CTCF [HINT, IntAct; PMID 24725430, 33961781, 35271311]; EWSR1 [HPRD, SPIKE; PMID 16189514, 16713569]; MAGEB2 [HINT, SPIKE; PMID 17353931, 33961781]; RPL19 [HINT, Wang; PMID 33961781, 35271311]; RPS16 [HINT, Wang; PMID 33961781, 35271311]

Intercellular roles and location: ecm, intracellular